MARVELD2 (MARVEL domain containing 2)
Signalling relations curated in SPIKE. Organism: Homo sapiens.

- Upstream: ATM regulates (effect not stated) MARVELD2 by phosphorylation [Matsuoka 2007, PMID 17525332]